Text mining of the figure suggests these Homo sapiens genes: TLR2, TLR1, TLR6, MYD88, IL6, CCL2
Text mining of the figure suggests these Mus musculus genes: Tlr2, Tlr1, Tlr6, Myd88, Tlr4, Il6, Ccl2, Tlr5, Tlr3, Tlr8, Tlr7, Ifna, Tlr9

Caption: Toll-like receptors and their agonists. TLRs play an essential role in innate immunity and serve as a bridge between innate and adaptive immunity. TLR1, TLR2 (a heterodimer of TLR1 and TLR6), TLR4, TLR5, TLR6, and TLR10 are located on the cell membrane, while TLR3, TLR7, TLR8, and TLR9 are located on the membrane of the endosome. It has been reported that TLR2, TLR4, and TLR9 are critical for host defense against M. tuberculosis infection. In addition, the agonists of TLR2, TLR4, and TLR9 can enhance the immunogenicity and protective efficacy of peptide-based vaccines via TLR2- MyD88-NK-κB/IRFs-IFN-I/γ signaling pathway and TLR4-MyD88/TRIF-NK-κB/IRFs-IFN-I/γ signaling pathway. TLR10 is an orphan receptor without confirmed ligands, signalling pathway and biological function.
Paper: Peptide-Based Vaccines for Tuberculosis. Wenping Gong, et al. Front Immunol. 2022;13:830497. PMC8841753, F2
Pathway figure: Peptide-Based Vaccines for Tuberculosis
